Relations of Homo sapiens DHRS11 in Comparative Toxicogenomics Database, through Pathway Commons
Gene-to-gene relations here were derived automatically, often by joining two papers through a shared chemical. They need not mean that one gene acts on the other.

DHRS11 catalyses a step that follows the step catalysed by AKR1C3 [PMID 19010312, 20036328, 30926317]; ALPP [PMID 1495895, 30926317]; CGB3 [PMID 22429990, 30926317]; CGB5 [PMID 22429990, 30926317]; CGB8 [PMID 22429990, 30926317]; CYP11B2 [PMID 12783697, 30926317]; CYP17A1 [PMID 14522586, 15555913, 15562394, 15640159, 15666818, 15934942 and 3 more]; CYP19A1 [PMID 9435150, 16024248, 16030167, 16054388, 16569475, 21259292 and 3 more]; CYP2C19 [PMID 9714305, 30926317]; FSHB [PMID 17028438, 18535249, 29273543, 30926317]; GSTA1 [PMID 23650189, 30926317]; GSTA3 [PMID 18426392, 23650189, 30926317]; HSD17B1 [PMID 16054388, 18855374, 30926317]; HSD17B12 [PMID 16166196, 17280614, 17641292, 30926317]; HSD17B2 [PMID 16054388, 30926317]; HSD17B3 [PMID 17071532, 17158782, 30926317]; HSD17B4 [PMID 16054388, 30926317]; HSD17B7 [PMID 16054388, 30926317]; HSD3B1 [PMID 16054388, 30926317]; IGF2 [PMID 24055520, 30926317]; SLCO1B1 [PMID 16534140, 30926317]; SLCO1B3 [PMID 16534140, 30926317]; STS [PMID 16054388, 30926317]; TGFB1 [PMID 18635743, 30926317]; TNF [PMID 16030167, 30926317].
DHRS11 controls consumption of (1S)-bornane-2,3-dione [PMID 30926317]; 1-phenyl-1,2-propanedione [PMID 30926317]; 17beta-estradiol [PMID 30926317]; 17beta-hydroxy-5alpha-androstan-3-one [PMID 30926317]; 3,7,12-trioxo-5beta-cholanic acid [PMID 30926317]; 3-oxo-5beta-cholanic acid [PMID 30926317]; 9,10-phenanthroquinone [PMID 30926317]; Phenylglyoxal [PMID 30926317]; acenaphthoquinone [PMID 30926317]; androst-4-ene-3,17-dione [PMID 30926317]; androst-5-ene-3beta,17beta-diol [PMID 30926317]; androstane-3,17-dione [PMID 30926317]; androsterone [PMID 30926317]; dehydroepiandrosterone [PMID 30926317]; estrone [PMID 30926317]; estrone 3-sulfate [PMID 30926317]; isatin [PMID 30926317]; lithocholic acid [PMID 30926317]; menadione [PMID 30926317]; testosterone [PMID 30926317].
DHRS11 has its expression controlled by NOG [PMID 27188386]; PPARA [PMID 19710929].
DHRS11 is affected by (-)-demecolcine [PMID 23649840]; 4,4'-sulfonyldiphenol [PMID 34186270]; Bisphenol B [PMID 34186270]; CARBENOXOLONE [PMID 30926317]; Lactic Acid [PMID 30851411]; Vincristine [PMID 23649840]; acrylamide [PMID 32763439]; all-trans-retinoic acid [PMID 33167477]; apigenin [PMID 30926317]; aristolochic acid A [PMID 33212167]; benzo[a]pyrene [PMID 27901495]; bisphenol A [PMID 29275510]; bisphenol F [PMID 34186270]; copper(II) sulfate [PMID 19549813]; cyclosporin A [PMID 20106945, 25562108]; dorsomorphin [PMID 27188386]; fenoprofen [PMID 30926317]; flufenamic acid [PMID 30926317]; formaldehyde [PMID 23649840]; indometacin [PMID 30926317]; isotretinoin [PMID 20436886]; kaempferol [PMID 30926317]; ketoprofen [PMID 30926317]; luteolin [PMID 30926317]; mercury dibromide [PMID 26272509, 27188386].
DHRS11 is affected by methylmercury chloride [PMID 28001369]; nickel atom [PMID 24768652, 25583101]; nickel sulfate [PMID 22714537]; p-chloromercuribenzoic acid [PMID 26272509, 27188386]; paracetamol [PMID 26690555]; phenylmercury acetate [PMID 26272509, 27188386]; pirinixic acid [PMID 19710929]; quercetin [PMID 30926317]; quercitrin [PMID 30926317]; sulforaphane [PMID 31838189]; sulindac [PMID 30926317]; suprofen [PMID 30926317]; temozolomide [PMID 31758290]; tris(2-butoxyethyl) phosphate [PMID 29024780]; valproic acid [PMID 28001369, 29154799]; zoledronic acid [PMID 24714768]; zomepirac [PMID 30926317].